# 3,5,7,9,11,13,15,17,19-Nonaoxo-henicosanoyl-[acp] <=> 7,9,12-Decaketide intermediate 4
KEGG reaction R09261

[Equation]
3,5,7,9,11,13,15,17,19-Nonaoxo-henicosanoyl-[acp] <=> 7,9,12-Decaketide intermediate 4

[Compounds]
- 3,5,7,9,11,13,15,17,19-Nonaoxo-henicosanoyl-[acp] (C12355, C21H23O10SR)
- 7,9,12-Decaketide intermediate 4 (C18333, C21H23O10SR)

[Substrate-product pairs]
- 3,5,7,9,11,13,15,17,19-Nonaoxo-henicosanoyl-[acp] / 7,9,12-Decaketide intermediate 4 (RC02545)

[Pathways]
- Biosynthesis of type II polyketide backbone (map01056)
- Biosynthesis of secondary metabolites (map01110)

[Comment]
- min PKS or KR
